Organism: Homo sapiens

Regulation collected from pathway and interaction resources:
1. RHOA (Transforming protein RhoA) activates [this gene product] [ACSN, Adhesome, BioGRID, HINT, HPRD, IntAct, KEGG, KEGG-MEDICUS, Lit-BM-17, SIGNOR, SPIKE, TCRcuration, Wang; PMID 10592173, 12773565, 14660612, 21281639, 8798490, 8816443, 9535835, 23151663, 25010901, 15774750, 17145710, 11698448, 11729192, 11739775, 11992112, 12194823, 12361600, 12727213, 12740575, 14657501, 14744429, 15761148, 17517963, 17673200, 18037882, 18423981, 20535745, 21178402, 22949611, 23109003, 24857661, 24919149, 26192618, 26885855, 27048821, 27066895, 7479854, 9362522, 9660866, 9822605]
2. EZR (Ezrin) activates [this gene product] [Adhesome, HINT, HPRD; PMID 10970850, 11387207, 19255442, 19386264, 9856983]
3. LIMK1 (LIM domain kinase 1) activates [this gene product] [Adhesome, HPRD, KEGG; PMID 10436159, 10559936, 10592173, 10652353, 11340065]
4. CASP3 (Caspase-3) activates [this gene product] [Cui2007, ELM, HINT, HPRD, SIGNOR, SPIKE, Wang; PMID 11283607, 18723680]
5. DVL1 (Segment polarity protein dishevelled homolog DVL-1) activates [this gene product] [SignaLink3; PMID 15121866, 23331499]
6. ATM (Serine-protein kinase ATM) acts on [this gene product] [SPIKE; PMID 17525332]
7. CASP3 complex activates [this gene product] [SIGNOR; PMID 11283607]
8. MAPK1 (Mitogen-activated protein kinase 1) inhibits [this gene product] [Adhesome, KEGG, Wang; PMID 10592173]
9. PRKCI (Protein kinase C iota type) acts on [this gene product] [PhosphoSite, iPTMnet; PMID 21685893]
10. PTEN (Phosphatidylinositol 3,4,5-trisphosphate 3-phosphatase and dual-specificity protein phosphatase PTEN) activates [this gene product] [Adhesome; PMID 15793569]
11. RAC1 (Ras-related C3 botulinum toxin substrate 1) activates [this gene product] [SIGNOR; PMID 27571105]
12. RHOC (Rho-related GTP-binding protein RhoC) activates [this gene product] [HPRD, Wang; PMID 8816443]
13. VIM (Vimentin) activates [this gene product] [Adhesome, HPRD; PMID 9565595]
14. Signalling regulators without a cited paper, each activates [this gene product]: ARHGAP5, CXCL12, EFNB1, EPHB3, VTN [Wang]; MTG1, RHOD [Cui2007, Wang]
15. Signalling regulators without a cited paper, each inhibits [this gene product]: EPHB2 [KEGG]; MAPK3 [Wang]
16. AR (Androgen receptor) regulates transcription of [this gene product] [HTRIdb; PMID 20610535]
17. CTNNB1 (Catenin beta-1) represses transcription of [this gene product] [TFactS; PMID 15979100]
18. FOXM1 (Forkhead box protein M1) induces transcription of [this gene product] [ExTRI, NTNU.Curated; PMID 22613004]
19. FOXP3 (Forkhead box protein P3) regulates transcription of [this gene product] [HTRIdb; PMID 20554955]
20. JUNB (Transcription factor JunB) induces transcription of [this gene product] [ExTRI, NTNU.Curated; PMID 23308222]
21. hsa-miR-124-3p targets the mRNA of [this gene product] [miRTarBase; PMID 22085528, 23936026, 25169484]
22. hsa-miR-146;hsa-miR-146a targets the mRNA of [this gene product] [miRTarBase; PMID 18174313, 26306811, 27221467]
23. hsa-miR-148a targets the mRNA of [this gene product] [miRTarBase; PMID 21994419, 23670799, 35127282]
24. hsa-miR-148b targets the mRNA of [this gene product] [miRTarBase; PMID 23233531, 23238785, 26530325]
25. hsa-miR-335 targets the mRNA of [this gene product] [miRTarBase; PMID 23975506, 27035227, 31638991]
26. hsa-miR-135a targets the mRNA of [this gene product] [miRTarBase; PMID 24465504, 25065599]
27. hsa-miR-136 targets the mRNA of [this gene product] [miRTarBase; PMID 33717260]
28. hsa-miR-145 targets the mRNA of [this gene product] [miRTarBase; PMID 24573110]
29. hsa-miR-200c targets the mRNA of [this gene product] [ncRDeathDB; PMID 25279428]
30. hsa-miR-200c-5p targets the mRNA of [this gene product] [ncRDeathDB; PMID 25279428]
31. hsa-miR-300 targets the mRNA of [this gene product] [miRTarBase; PMID 27145462]
32. hsa-miR-340-5p targets the mRNA of [this gene product] [miRTarBase; PMID 23872151]
33. hsa-miR-448 targets the mRNA of [this gene product] [miRTarBase; PMID 35281946]
34. hsa-miR-501-3p targets the mRNA of [this gene product] [miRTarBase; PMID 33168781]
35. hsa-miR-506 targets the mRNA of [this gene product] [miRTarBase; PMID 26474697]
36. hsa-miR-584 targets the mRNA of [this gene product] [miRTarBase; PMID 21119662]
37. Phosphorylation at Thr1024 by PRKCI [PhosphoSite]
38. Phosphorylation at Ser1333 by PRKCI [PhosphoSite]
39. Phosphorylation at Thr1334 by PRKCI [PhosphoSite]
40. Phosphorylation at Thr1337 by PRKCI [PhosphoSite]
41. Phosphorylation at Ser1341 by PRKCI [PhosphoSite]
42. Binding partners, no direction known: FLNA [Adhesome, Wang; PMID 12589795]; MAGEB4 [HINT, IntAct; PMID 33961781, 25416956]; [this gene product] [HINT, HPRD; PMID 14660612, 16249185, 18946488, 20471253, 20678931, 21445309, 22272748, 22846914, 23275831, 24349032, 25248678, 26039570, 27758857, 29945794, 30082069, 30384606, 36307407]; TSG101 [HPRD, Lit-BM-17, SPIKE; PMID 17853893]

Intercellular roles and location: extracellular, intracellular, plasma membrane, receptor
SIGNOR pathways: GPCR_HCC; WNT Signaling
NetPath pathways: Advanced glycation end-products (AGE/RAGE); Gastrin; Leptin; Notch; Transforming growth factor beta (TGF-beta) receptor; Tumor necrosis factor (TNF) alpha
SignaLink pathways: Innate immune pathways; T-cell receptor; WNT

Target: ROCK1
Identifier: Q13464
Protein name: Rho-associated protein kinase 1